FR-900098 and FR-33289 antibiotics biosynthesis

Organisms with evidence: Streptomyces viridochromogenes, Tetrahymena pyriformis, Streptomyces luridus, Kitasatospora phosalacinea, Mytilus edulis, Bacillus spizizenii ATCC 6633 = JCM 2499, Streptomyces rubellomurinus, Streptomyces wedmorensis
Source: MetaCyc
The source copy stores no step order; order and directions below are inferred from shared metabolites.

Identifier: PWY-7419
Synonyms: FR-900098 and FR-33289 antibiotics biosynthesis,3-(N-acetyl-N-hydroxy)aminopropylphosphonate and (R)-(3-(acetylhydroxyamino)-2-hydroxypropyl)phosphonate biosynthesis
Pathway class: Antibiotic Biosynthesis; Phosphonate Compound Biosynthesis
Expected taxonomic range: Bacteria

Reaction steps:
1. H+ + phosphoenolpyruvate <=> 3-phosphonopyruvate (EC 5.4.2.9; PHOSPHOENOLPYRUVATE-MUTASE-RXN)
   enzyme: phosphoenolpyruvate phosphomutase [Streptomyces viridochromogenes], encoded by ppm (Q5IW38)
   enzyme: phosphoenolpyruvate mutase [Tetrahymena pyriformis], encoded by ppm (P33182); cofactors: Mg2+; inhibited by hydrogencarbonate (noncompetitive), sulfite (noncompetitive), nitrate (noncompetitive), oxalate (competitive)
   enzyme: phosphoenolpyruvate phosphomutase [Streptomyces luridus], encoded by dhpE (D7PC17)
   enzyme: phosphoenolpyruvate phosphomutase [Kitasatospora phosalacinea], encoded by ppm (A0A0M3WNK3)
   enzyme: phosphoenolpyruvate mutase [Mytilus edulis], encoded by PEMT (P56839); cofactors: Mg2+, Co2+, Mn2+, Zn2+
   enzyme: phosphoenolpyruvate phosphomutase [Bacillus spizizenii ATCC 6633 = JCM 2499], encoded by rhiH (D4HRI5)
   enzyme: phosphoenolpyruvate mutase [Streptomyces rubellomurinus], encoded by frbD (VM95_23210)
   enzyme: phosphoenolpyruvate phosphomutase [Streptomyces wedmorensis], encoded by fom1 (P96074)
2. 3-phosphonopyruvate + acetyl-CoA + H2O => (R)-2-(phosphomethyl)malate + coenzyme A + H+ (EC 2.3.3.19; RXN-15074)
   enzyme: 2-phosphonomethylmalate synthase [Streptomyces rubellomurinus], encoded by frbC (VM95_23205)
3. (R)-2-(phosphomethyl)malate => 3-phosphonomethylmalate (EC 5.4.99.-; RXN-15075)
   no enzyme is linked to this step in the database
4. 3-phosphonomethylmalate + H+ + an oxidized unknown electron carrier => 2-oxo-4-phosphonobutanoate + CO2 + a reduced unknown electron carrier (EC 4.1.1.-; RXN-15076)
   no enzyme is linked to this step in the database
5. 2-oxo-4-phosphonobutanoate + an aminated amino group donor <=> 2-amino-4-phosphonobutanoate + a deaminated amino group donor (EC 2.6.1.-; RXN-15077)
   enzyme: 2-amino-4-phosphonobutyrate synthase, gene not recorded
6. 2-amino-4-phosphonobutanoate + CTP + H+ => CMP-5'-3-(aminopropyl)phosphonate + diphosphate + CO2 (EC 2.7.7.-; RXN-15078)
   enzyme: CMP-5'-3-aminopropylphosphonate synthase [Streptomyces rubellomurinus], encoded by frbH (VM95_23230); cofactors: pyridoxal 5'-phosphate
7. CMP-5'-3-(aminopropyl)phosphonate + NADPH + oxygen => CMP-5'-N-hydroxy-3-(aminopropyl)phosphonate + NADP+ + H2O (EC 1.14.13.-; RXN-15079)
   enzyme: CMP-5'-3-aminopropylphosphonate hydroxylase [Streptomyces rubellomurinus], encoded by frbG (VM95_23225)
8. CMP-5'-N-hydroxy-3-(aminopropyl)phosphonate + acetyl-CoA => CMP-5'-3-(N-acetyl-N-hydroxy)aminopropylphosphonate + coenzyme A (EC 2.3.1.-; RXN-15080)
   enzyme: CMP-5'-N-hydroxy-3-aminopropylphosphonate N-acetyltransferase [Streptomyces rubellomurinus], encoded by frbF (VM95_23220)
9. CMP-5'-3-(N-acetyl-N-hydroxy)aminopropylphosphonate + H2O => FR-900098 + CMP + H+ (EC 3.6.1.-; RXN-15081)
   enzyme: CMP-5'-N-hydroxy-3-aminopropylphosphonate hydrolase [Streptomyces rubellomurinus], encoded by frbI (VM95_23235)
10. FR-900098 + 2-oxoglutarate + oxygen => FR-33289 + succinate + CO2 (EC 1.14.11.-; RXN-15082)
   enzyme: FR-33289 synthase [Streptomyces rubellomurinus], encoded by frbJ (VM95_23240); cofactors: Fe2+

Genes (12): ppm, dhpE, PEMT, rhiH, frbD, fom1, frbC, frbH, frbG, frbF, frbI, frbJ
